Celf2 (CUGBP, Elav-like family member 2)
Rattus norvegicus, PhosphoSitePlus regulatory sites

Protein type: RNA-binding
UniProt: Q792H5-3

Modified sites with a known effect (1):
- Y39 phosphorylation: LKELFEPyGAVYQIN | domain RRM_1 | function: molecular association, regulation | other binding: RNA (induced) | PMID 17855367
